Pathway figure: Production of lipid mediators across different disease stages of dextran sodium sulfate-induced colitis in mice
Paper: PMC5880491
Automatic matches of the figure's words to Mus musculus gene names (unchecked): Lox, Lta, Saa
